Lactosylceramide + N-Acetylneuraminate <=> GM3 + H2O
KEGG reaction R05999

## Equation
Lactosylceramide + N-Acetylneuraminate <=> GM3 + H2O

## Compounds
* H2O (C00001, H2O)
* N-Acetylneuraminate (C00270, C11H19NO9)

## Enzymes
* exo-alpha-sialidase (EC 3.2.1.18)

## Orthologs
* sialidase-1 (NEU1, K01186): human NEU1
* sialidase-2/3/4 (NEU2_3_4, K12357): human NEU3, NEU4, NEU2

## Comment
* Same as: R03491
